MNXR202472: 2-dehydro-3-deoxy-L-fuconate (S)-lactaldehyde-lyase (pyruvate-forming)

Reaction: pyruvate + (S)-lactaldehyde = 2-dehydro-3-deoxy-L-fuconate
Mass and charge balanced.
Compounds:
- pyruvate (MNXM23; chebi:15361), C3H3O3, charge -1, SMILES CC(=O)C(=O)[O-]
- (S)-lactaldehyde (MNXM732880; chebi:18041), C3H6O2, charge 0, SMILES C[C@H](O)C=O
- 2-dehydro-3-deoxy-L-fuconate (MNXM4285; chebi:37448), C6H9O5, charge -1, SMILES C[C@H](O)[C@@H](O)CC(=O)C(=O)[O-]
EC numbers: 4.1.2.64 (2-dehydro-3-deoxy-L-fuconate aldolase)

The same reaction in each source database:
- KEGG R13181 (2-dehydro-3-deoxy-L-fuconate (S)-lactaldehyde-lyase (pyruvate-forming)): 2-Dehydro-3-deoxy-L-fuconate <=> Pyruvate + (S)-Lactaldehyde
- MetaCyc RXN-23808: 2-dehydro-3-deoxy-L-fuconate <=> pyruvate + (S)-lactaldehyde
- Rhea 76523: 2-dehydro-3-deoxy-L-fuconate = (S)-lactaldehyde + pyruvate
